Organism: Bos taurus
Type: enzyme
General function: Involved in glutathione transferase activity

Associated metabolites:
Glutathione

Protein: Glutathione S-transferase (UniProt Q9TRQ0, BMDBP01267)